Curated chemical-gene interactions, Comparative Toxicogenomics Database
Organism: Homo sapiens

The compound binds to protein:
- NR3C1 (PMID 15705660)

Interactions in context:
- the compound binds to and results in decreased activity of PGR protein (PMID 15811074)

Compound: onapristone (MeSH C053238)
